Proposed Model of Starch Degradation Mechanism and Regulation during Osmotic Stress.In response to stress, ABA triggers BAM1 and AMY3 transcription through the ABA-dependent AREB/ABF-SnRK2 signaling pathway
Regulation of Leaf Starch Degradation by Abscisic Acid Is Important for Osmotic Stress Tolerance in Plants. Matthias Thalmann, et al. Plant Cell. 2016 Aug;28(8):1860-1878. PMC5006701, F9

Proposed Model of Starch Degradation Mechanism and Regulation during Osmotic Stress.In response to stress, ABA triggers BAM1 and AMY3 transcription through the ABA-dependent AREB/ABF-SnRK2 signaling pathway. This leads to rapid de novo BAM1 protein synthesis and increased amylolytic activity, although posttranslational modifications are also likely to contribute. A fraction of the maltose released from starch by the synergistic action of BAM1 and AMY3 is exported to the cytosol and metabolized into sucrose and free hexoses. Sucrose is then exported to the root to support osmotic adjustment, water and nutrient uptake, and root growth. The remaining sugars, including some maltose and the additional sugars originating from carbon assimilation, are retained in the leaves for osmotic adjustment, energy supply, and to protect the photosynthetic apparatus from oxidative stress.
